MNXR199461: reaction in the MetaNetX namespace

Reaction: diphosphate + an L-lysyl-[L-lysyl-carrier protein] + AMP = L-lysine + a holo-[L-lysyl-carrier protein] + ATP
Mass and charge balanced.
EC numbers: 6.2.1.an

The same reaction in each source database:
- MetaCyc RXN-22666: L-lysine + a holo-[L-lysyl-carrier protein] + ATP => an L-lysyl-[L-lysyl-carrier protein] + AMP + diphosphate
